ZMAT2: innate immunity interactions
Curated in InnateDB. Organism: Homo sapiens.

- Ubiquitination reaction involving ZMAT2 and UBB (ubiquitination reaction). deubiquitinase assay, T cell, T-lymphocyte cell line, PMID 24816145